Reaction: 1,2-Diacyl-sn-glycerol(16:0/20:4(5Z,8Z,11Z,14Z)) (MNXM1091516) + Phosphatidylethanolamine(18:0/16:0) (MNXM1093867) = Triacylglycerol (16:0/20:4(5Z,8Z,11Z,14Z)/16:0) (MNXM1094179) + 1-octadecanoyl-sn-glycero-3-phosphoethanolamine (MNXM722840)
Not balanced or not checked.

The same reaction in each source database:
- BiGG: 1-Acyl-sn-glycero-3-phosphoethanolamine (n-C18:0) + Triacylglycerol (16:0/20:4(5Z,8Z,11Z,14Z)/16:0) = 1,2-Diacyl-sn-glycerol(16:0/20:4(5Z,8Z,11Z,14Z)) + Phosphatidylethanolamine(18:0/16:0)

Names: Phospholipid: diacylglycerol acyltransferase (16:0/20:4(5Z,8Z,11Z,14Z)/16:0)

Source identifiers: BiGG PLDAGAT_PALM_ARA_PALM_PE_12_c
MetaNetX MNXR161878
